Reaction: 2 NADH (MNXM10) + 3 H(+) (MNXM1) + UDP-2-acetamido-2-deoxy-alpha-D-glucuronate (MNXM740283) = UDP-N-acetyl-alpha-D-glucosamine (MNXM1104529) + 2 NAD(+) (MNXM8) + H2O (WATER)
Mass and charge balanced.

The same reaction in each source database:
- KEGG: UDP-N-acetyl-alpha-D-glucosamine + 2 NAD+ + H2O <=> UDP-N-acetyl-2-amino-2-deoxy-D-glucuronate + 2 NADH + 2 H+
- MetaCyc: UDP-N-acetyl-alpha-D-glucosamine + 2 NAD+ + H2O => UDP-N-acetyl-alpha-D-glucosaminouronate + 2 NADH + 3 H+
- Rhea: UDP-N-acetyl-alpha-D-glucosamine + 2 NAD(+) + H2O = UDP-2-acetamido-2-deoxy-alpha-D-glucuronate + 2 NADH + 3 H(+)
- SABIO-RK: 2 NAD+ + H2O + UDP-N-acetyl-D-glucosamine = 2 NADH + 2 H+ + UDP-N-acetyl-2-amino-2-deoxy-D-glucuronate
- ModelSEED: H2O + 2 NAD + UDP-N-acetylglucosamine = 2 NADH + 3 H+ + UDP-N-acetyl-D-glucosaminouronate

Names: UDP-N-acetyl-D-glucosamine:NAD+ 6-oxidoreductase; R00421; UDP-2-acetamido-2-deoxy-D-glucose:NAD oxidoreductase; UDP-GlcNAc dehydrogenase; UDP-N-acetylglucosamine 6-dehydrogenase; UDP-acetylglucosamine dehydrogenase; uridine diphosphoacetylglucosamine dehydrogenase
EC numbers: 1.1.1.136 (UDP-N-acetylglucosamine 6-dehydrogenase)
Source identifiers: KEGG R00421, MetaCyc 1.1.1.136-RXN, Rhea 13325, SABIO-RK 876, ModelSEED rxn00298
MetaNetX MNXR146927
